# MDM4 (MDM4 regulator of p53)

Organism: Homo sapiens
Source: PhosphoSitePlus regulatory sites

Modified sites with a known effect (8):
- Y55 phosphorylation: TVKEVMHyLGQYIMV | domain SWIB | function: molecular association, regulation; protein conformation | protein binding: 53BP1 (induced) | PMID 29348869
- S96 phosphorylation: SFSVKDPsPLYDMLR | function: intracellular localization | PMID 15735705
- Y99 phosphorylation: VKDPSPLyDMLRKNL | function: protein stabilization; molecular association, regulation; protein conformation; phosphorylation | protein binding: 53BP1 (disrupted); p53 (disrupted) | PMID 19075013; 26148237; 29348869
- S289 phosphorylation: DDLEDSKsLSDDTDV | function: molecular association, regulation | process: transcription, inhibited | protein binding: p53 (induced); MDM2 (induced) | PMID 16024788; 23028042; 27114532
- S314 phosphorylation: TECKKFNsPSKRYCF | domain zf-RanBP | function: protein stabilization; molecular association, regulation; intracellular localization | protein binding: MDM2 (induced) | note: nuclear localization | PMID 27927748
- S342 phosphorylation: SKLTHSLsTSDITAI | function: protein degradation; molecular association, regulation; ubiquitination; intracellular localization | protein binding: USP7 (disrupted); MDM2 (disrupted); 14-3-3 theta (induced); 14-3-3 gamma (induced); MDM2 (induced); p53 (disrupted) | PMID 15788536; 16163388; 16943424; 19432880; 19808970; 22120712; 24190973
- S367 phosphorylation: PDCRRTIsAPVVRPK | function: protein degradation; protein stabilization; molecular association, regulation; ubiquitination; intracellular localization; phosphorylation | process: transcription, induced; transcription, inhibited; cell growth, altered | protein binding: 14-3-3 zeta (induced); 14-3-3 epsilon (induced); p53 (disrupted); MDM2 (disrupted); USP7 (disrupted); 14-3-3 beta (induced); 14-3-3 theta (induced); 14-3-3 gamma (induced); MDM2 (induced); CK1A (disrupted) | PMID 15788536; 16163388; 16227609; 16511560; 16511572; 16943424; 18356162; 19432880; 19808970; 22120712; 23028042; 23277204; 24190973; 27114532
- S403 phosphorylation: DLAHSSEsQETISSM | function: protein degradation; molecular association, regulation; ubiquitination; intracellular localization; protein conformation | process: translation, induced | protein binding: USP7 (disrupted); MDM2 (disrupted); MDM2 (induced); p53 (disrupted) | note: interaction MDM4 with MDM2 ; lower level of MDM4 ubiquitination were observed on the triple mutant S342/367/403/A; MDM4342/A367A/403A mutant is resistant to MDM2 degradation after DNA damage, but is degradated after ARF expression.   ; formation of HDMX-HDM2 heterodimer | PMID 15788536; 16163388; 19432880; 19808970; 22120712; 24813712; 27215386

Protein type: EC 6.3.2.-; Ligase; UBIQUITIN LIGASE; Ubiquitin conjugating system; Ubiquitin ligase
UniProt: O15151
